Proposed biosynthetic pathway of polyamines and 13C fractional enrichment of metabolites in the human and mouse fecal microbiome incubated with [U-13C]-inulin
Uncovering de novo polyamine biosynthesis in the gut microbiome and its alteration in inflammatory bowel disease. Xinwei Li, et al. Gut Microbes. 2025 Feb 9;17(1). PMC11812404, F5

Proposed biosynthetic pathway of polyamines and 13C fractional enrichment of metabolites in the human and mouse fecal microbiome incubated with [U-13C]-inulin. (a) metabolites detected in the cellular fractions. (b) metabolites detected in culture media. Fresh fecal microbes were individually isolated from three healthy human subjects and three mice, then incubated separately with [U-13C]-inulin. The samples were analyzed by LC-HRMS as described in the materials and methods. The 13C-carbons were traced through the ornithine-PUT-SPD and arginine-agmatine-spd pathways. The x-axis in the bar chart denotes the number of 13C atoms present in each metabolite, and the y-axis indicates the 13C fractional enrichment. Values shown are mean ± SEM (n = 3). *p < 0.05; **p < 0.01; ***p < 0.001 as indicated

Automatic matches of the figure's words to Homo sapiens gene names (unchecked): HOXD13, SFTPD, ODC1, SLC25A21, AZIN2, GADL1
